Organism: Homo sapiens

Complexes listed under this subunit:
[this subunit], SIMC1 [PDB; PDB:7t5p]
[this subunit], SLF1 [KEGG-MEDICUS, hu.MAP]

Subunit: SLF2